# carboxypeptidase E
EC 3.4.17.10
Class: Hydrolases > Acting on peptide bonds (peptidases) > Metallocarboxypeptidases
Also called: carboxypeptidase H; enkephalin convertase; cobalt-stimulated chromaffin granule carboxypeptidase; insulin granule-associated carboxypeptidase; enkephalin convertase; membrane-bound carboxypeptidase; carboxypeptidase E; enkephalin-precursor endopeptidase; enkephalin precursor carboxypeptidase; peptidyl-L-lysine(-L-arginine) hydrolase

## Reaction
  Release of C-terminal arginine or lysine residues from polypeptides

## Comment
  A zinc enzyme, activated by Co2+. Inhibited by 1,10-phenanthroline and other chelating agents. pH optimum 5.6. Located in storage granules of secretory cells, and active in processing of protein hormones and bioactive peptides. In peptidase family M14 (carboxypeptidase A family).

## Orthologs
  carboxypeptidase E (CPE, K01294): human CPE

## History
  EC 3.4.17.10 created 1986, modified 2000

## References
  Qian Y et al. Glu300 of rat carboxypeptidase E is essential for enzymatic activity but not substrate binding or routing to the regulated secretory pathway. J Biol Chem 274:11582-6 (1999) PMID:10206965
  Fricker LD. Carboxypeptidase E/H. In: Barrett AJ, Rawlings ND, Woessner JF (eds). Handbook of Proteolytic Enzymes. London: Academic Press; 1998. p. 1341-1344.
  Fricker LD. Methods for studying carboxypeptidase E. Methods Neurosci 23:237-250 (1995)
  Manser E et al. Human carboxypeptidase E. Isolation and characterization of the cDNA, sequence conservation, expression and processing in vitro. Biochem J 267:517-25 (1990) PMID:2334405
  Fricker LD. Carboxypeptidase E. Annu Rev Physiol 50:309-21 (1988) PMID:2897826
